AGXT2 (Homo sapiens): relations recorded in HumanCyc
These relations were computed from reaction records, so a cited paper may support only one of the underlying steps.

AGXT2 catalyses a step that follows the step catalysed by CTH [PMID 19261609, 23600844]; GPT [PMID 1931970, 20018850]; GPT2 [PMID 11863375, 19360321, 20018850]; GRHPR [PMID 16756993, 20018850]; HAO1 [PMID 20018850]; HAO2 [PMID 20018850]; HOGA1 [PMID 2158891, 14193832, 20018850, 21998747]; KYAT1 [PMID 7883047]; KYAT3; KYNU [PMID 9180257, 20018850]; LDHD [PMID 11955284, 12127981]; ME1; ME2 [PMID 1993674, 7757881, 12121650, 12962632, 14596586, 20018850 and 3 more]; ME3 [PMID 7818469, 14596586, 20018850, 23284632, 25594249, 33572903 and 1 more]; MOCOS [PMID 20018850]; MPST [PMID 3526995, 10506943, 12871026, 16107337, 18855522, 18872649 and 21 more]; NFS1 [PMID 2158891, 10639125, 12785837, 12886008, 12947415, 12970193 and 18 more]; NPL; PAM [PMID 20018850]; PKLR [PMID 3126495]; PKM [PMID 1854723]; SCLY [PMID 20018850]; SDS [PMID 18342636]; SLC16A1; SLC16A7 [PMID 9786900].
AGXT2 catalyses a step that follows the step catalysed by SLC16A8; SLC1A4 [PMID 11824937, 20018850]; SLC36A1 [PMID 12809675, 20018850]; SLC38A5 [PMID 20018850]; SLC6A18 [PMID 19478081, 20018850]; UPB1 [PMID 11508704].
AGXT2 catalyses a step that precedes the step catalysed by AARS1; AARS2 [PMID 15779907, 20018850]; ABAT; ALAS1 [PMID 1939222, 2095458, 2158891, 2263504, 9038835, 9783918 and 3 more]; ALAS2 [PMID 1939222, 2095458, 2158891, 2263504, 9038835, 9783918 and 3 more]; ALDH6A1 [PMID 1527093, 10947204, 20018850]; BAAT [PMID 20018850]; GARS1 [PMID 2158891, 12690580, 20018850]; GART [PMID 2183217, 20018850]; GATM [PMID 3800397, 20018850]; GCAT [PMID 2263504, 9038835, 9783918, 10712613, 15240345, 20018850]; GLYAT [PMID 657530, 931988, 2158891, 3705620, 3707752, 7802672 and 7 more]; GLYATL1 [PMID 931988, 2158891, 3705620, 7802672, 20018850]; GLYATL2 [PMID 931988, 2158891, 3705620, 7802672, 20018850]; GNMT [PMID 20018850]; GPT [PMID 1931970, 20018850]; GPT2 [PMID 11863375, 19360321, 20018850]; GSS [PMID 447639, 7646467, 20018850]; LDHA [PMID 9038835, 9783918, 9927705, 11276087, 15240345, 15987839 and 1 more]; LDHAL6A [PMID 20018850]; LDHAL6B [PMID 2158891, 15870898, 19679512, 20018850]; LDHB [PMID 11276087, 20018850]; LDHC [PMID 11276087, 20018850]; SHMT1 [PMID 8505317, 20018850]; SHMT2 [PMID 2158891, 8505317, 8611185, 8999870, 9038835, 9783918 and 3 more].
AGXT2 catalyses a step that precedes the step catalysed by SLC32A1 [PMID 20018850]; TYW1 [PMID 20018850]; VDAC1 [PMID 20018850, 23233904]; VDAC2 [PMID 20018850]; VDAC3 [PMID 20018850].
AGXT2 controls consumption of (R)-3-aminoisobutyric acid zwitterion [PMID 20018850]; pyruvate [PMID 20018850].
AGXT2 controls production of (S)-methylmalonate semialdehyde; L-alanine zwitterion [PMID 20018850].